Reactions and enzymes of one metabolic pathway
-  (EC 2.1.1): 1-(3,4-Dihydroxyphenyl)-5-hydroxy-3-decanone + S-Adenosyl-L-methionine <=> [6]-Gingerol + S-Adenosyl-L-homocysteine
   note: O-methyltransferase (OMT); natural substrates
   ids: KEGG R08804; MetaCyc RXN-12527
Gene names in square brackets are Swiss-Prot proteins with that EC number.

Pathway: 6-gingerol biosynthesis (MetaCyc pathway; reactions matched in BKMS-react)